MKI67IP: innate immunity interactions
Curated in InnateDB. Organism: Homo sapiens.

RNF2 interacts with MKI67IP (physical association). coimmunoprecipitation, epithelial cell, prostate gland, PMID 24457600; affinity chromatography technology, PMID 24457600